soyasaponin II
Homo sapiens, Comparative Toxicogenomics Database, MeSH C106126

Soyasaponin II results in increased activity of protein:
- NOS2 (PMID 17582751)

Soyasaponin II results in decreased activity of protein:
- REN (PMID 20460744)
